Emerging role of mTOR in the response to cancer therapeutics
Emerging role of mTOR in the response to cancer therapeutics. Erika Ilagan, et al. Trends Cancer. 2016 May;2(5):241-251. PMC5033243, Figure 2

Some of the most common oncogenes (depicted in green), including receptor tyrosine kinases (RTKs), oncogenic fusion proteins formed by chromosomal translocations, PI3K, Akt, Ras and Raf, and tumor suppressors (depicted in red), including PTEN, NF1, and LKB1, lie within signaling pathways that share mTORC1 regulation as a downstream target. In normal cells, growth factors bind to and stimulate RTKs and G protein-coupled receptors (GPCR), which can activate mTORC1 through either the PI3K-Akt or Ras-Erk signaling pathways. These pathways converge to inhibit the TSC complex (TSC1, TSC2, and TBC1D7), resulting in the accumulation of GTP bound Rheb, which is a potent and essential activator of mTORC1. Other pathways including LKB1-AMPK and Wnt signaling also impinge on regulation of the TSC complex and Rheb. A parallel pathway exists for amino acid sensing that involves the Rag family of GTPases, which act as a heterodimer of RagA or B with Rag C or D, and are regulated by different upstream sensors of amino acids. Oncogenic mutations within this network are common in cancer, resulting in aberrant activation of mTORC1 signaling and its promotion of anabolic processes underlying cell growth and proliferation.

Candidate Homo sapiens genes, from OCR of the figure and alias matching: NF1, PTEN, TSC2, TSC1, TBC1D7, APC, RHEB, INSR, KIT, ERBB2, ERBB3, EGFR, AXL
